# Lipoic acid metabolism (PW002499)

Organism: Saccharomyces cerevisiae S288C
Source: YMDB

## Proteins
Lipoyl synthase, mitochondrial (LIP5, YOR196C, P32875); Putative lipoate-protein ligase A (AIM22, YJL046W, P47051); Octanoyltransferase, mitochondrial (LIP2, YLR239C, Q06005)

## Metabolites
Adenosine monophosphate; Adenosine triphosphate; Pyrophosphate; lipoyl-AMP; S-Adenosylmethionine; L-Methionine; Lipoic acid; S-Adenosyl-L-methionine; 2'-Deoxyadenosine

## Reactions of these enzymes among the pathway's metabolites
1. Lipoic acid + Adenosine triphosphate => Pyrophosphate + lipoyl-AMP; enzyme: Putative lipoate-protein ligase A (AIM22)